Ankrah2021 - Genome scale metabolic model of Drosophila gut microbe Acetobacter fabarum (BioModels MODEL2002040002): Valine metabolism
Organism: Acetobacter fabarum
2 reactions and 1 gene.

- (S)-3-Hydroxyisobutyryl-CoA + H2O => 3-Hydroxy-2-methylpropanoate + CoA + H+ in the cytoplasm. 3-hydroxyisobutyryl-CoA hydrolase (EC 3.1.2.4), encoded by HK20_02685.
- 3-Hydroxypropanoate + CoA + H+ => 3-Hydroxypropionyl-CoA + H2O in the cytoplasm. 3-hydroxyisobutyryl-CoA hydrolase (EC 3.1.2.4), encoded by HK20_02685.